pleckstrin homology domain-containing family J
KEGG ortholog K24021
Symbol: PLEKHJ

[Functional classification]
- KEGG Orthology (KO) > Brite Hierarchies > Protein families: signaling and cellular processes > Domain-containing proteins not elsewhere classified
- Domain-containing proteins not elsewhere classified > Pleckstrin homology (PH) domain-containing proteins > Other PH domain-containing proteins

[Genes in model organisms]
- Homo sapiens (human): PLEKHJ1
- Mus musculus (house mouse): Plekhj1
- Rattus norvegicus (rat): Plekhj1
- Danio rerio (zebrafish): plekhj1

[References]
- Dresser DW et al. An expressed GNRP-like gene shares a bi-directional promoter with SF3A2 (SAP62) immediately upstream of AMH. Gene 277:163-73 (2001) doi:10.1016/s0378-1119(01)00690-4
